Kaempferol 3-O-glucoside
KEGG compound C12249
Also called: Kaempferol 3-O-beta-D-glucoside; Astragalin

Properties
  Formula: C21H20O11
  Exact mass: 448.1006
  Mol weight: 448.38

Reactions
  Kaempferol + UDP-glucose <=> Kaempferol 3-O-glucoside + UDP (R06611, EC 2.4.1.91)
  Kaempferol 3-O-glucoside + UDP-glucose <=> Kaempferol 3-O-beta-D-glucosyl-(1->2)-beta-D-glucoside + UDP (R06804, EC 2.4.1.239)
  Kaempferol 3-O-glucoside + UDP-L-rhamnose <=> Kaempferol-3-O-rutinoside + UDP (R12046, EC 2.4.1.159)

Pathways
  Flavone and flavonol biosynthesis (map00944)
  Biosynthesis of secondary metabolites (map01110)

Classification
  Lipids > PK  Polyketides > PK12 Flavonoids > PK1211 Flavones and Flavonols
  Phytochemical compounds > Flavonoids > Flavonoids > Flavonols
  Glycosides > O-glycosides > Flavonoid glycosides > Flavones and flavonols
  Dietary phytochemicals [br08012.html] > Flavonoids

Cross-references
  CAS: 480-10-4
  PubChem: 14394
  ChEBI: 30200
  LIPIDMAPS: LMPK12111725
  KNApSAcK: C00005138
  NIKKAJI: J12.462A
